Curated chemical-gene interactions, Comparative Toxicogenomics Database
Organism: Homo sapiens

Interactions in context:
- Probenecid inhibits the reaction [SLC22A6 protein results in increased susceptibility to the compound] (PMID 23856525)
- SLC22A6 protein results in increased susceptibility to the compound (PMID 23856525)

Effects on cell and tissue processes:
- [Cadmium affects cellular metabolic process] which affects the abundance of the compound, in Granulosa Cells, Cell Line, Tumor (PMID 38290317)

Compound: 9-(S)-(3-hydroxy-2-(phosphonomethoxy)propyl)adenine (MeSH C050127)
